Pathway figure: Type I interferon (IFN) signaling
Paper: Type I Interferons as Regulators of Lung Inflammation. Spyridon Makris, et al. Front Immunol. 2017;8:259. PMC5344902, F2
Automatic matches of the figure's words to Homo sapiens gene names (unchecked): IFNAR1, IFNAR2, TYK2, JAK1, STAT1, IRF9, STAT2, AKT1
Automatic matches of the figure's words to Mus musculus gene names (unchecked): Ifnar1, Ifnar2, Tyk2, Jak1, Stat1, Irf9, Stat2, Akt1

Caption: Type I interferon (IFN) signaling. Type I IFNs bind to the heterodimeric transmembrane IFN-α/β receptor (IFNAR), which is composed of the two subunits: IFNAR1 and IFNAR2. The c-termini of IFNAR1 and IFNAR2 are associated with the tyrosine kinase 2 (TYK2) and Janus kinase 1 (JAK1), respectively, and activation of the receptor transduces the phosphorylation of JAK1 and TYK2 by tyrosine phosphorylation. This initiates a signaling cascade composed of proteins of the signal transducer and activator of transcription (STAT) family. The STAT1 and STAT2 proteins are activated upon JAK1 phosphorylation, dimerize and together with IRF9, form the ISG factor 3 (ISGF3) complex. This complex translocates to the nucleus and binds to IFN-stimulated response elements (ISREs) in interferon-stimulated genes (ISGs) promoters to initiate gene transcription. Signaling through IFNAR can also occur independent of IRF9 recruitment through STAT1 homodimers that can bind to IFN-γ-activated sites (GAS) in ISG promoters. Both pathways initiate transcription that promotes the induction of a range of pro-inflammatory mediators and enhance the antiviral state. The JAK–TYK signaling pathway can also promote signaling pathways independent of STAT signaling. One such pathway includes MAPKs, which are important for signals regulating important cellular functions such as gene transcription, post-transcription, apoptosis, and cell-cycle progression. Specifically, the p38 signaling cascade after IFN-stimulation drives transcription of genes that are important for inducing the antiviral effects of type I IFNs and are regulated by ISREs and GAS. Further to MAPK, the type I IFN receptor signaling can also activate the phosphoinositide 3-kinase (PI3K) signaling pathway. The phosphorylation of PI3K causes the activation of the RAC-α serine/threonine-protein kinase (AKT1)/cAMP responsive-element-binding protein that can bind smad binding elements (SBE). This signaling pathway is believed to be important for transcription of genes controlling cellular survival and inflammatory (, –).
